# estradiol-17alpha:NAD+ 17-oxidoreductase
KEGG reaction R02347

Equation
Estradiol-17alpha + NAD+ <=> Estrone + NADH + H+

Compounds
* NAD+ (C00003, C21H28N7O14P2)
* NADH (C00004, C21H29N7O14P2)
* H+ (C00080, H)
* Estrone (C00468, C18H22O2)
* Estradiol-17alpha (C02537, C18H24O2)

Substrate-product pairs
* NAD+ / NADH (RC00001)
* Estrone / Estradiol-17alpha (RC00127)

Pathways
* Steroid hormone biosynthesis (map00140)

Enzymes
* estradiol 17alpha-dehydrogenase (EC 1.1.1.148)

Comment
* NADP+ (see R02349)

Cross-references
* RHEA: 16704
